Relations of Homo sapiens IL21-AS1 in Comparative Toxicogenomics Database, through Pathway Commons

IL21-AS1 is affected by Aflatoxin B2 alpha [PMID 30157460]; leflunomide [PMID 28988120].